CCT complex (chaperonin containing TCP1 complex)
Bos taurus, CORUM

The chaperonins are a family of molecular chaperones involved in protein folding, assembly and transport. The chaperonin-containing TCP-1 (CCT) is abundant in eukaryotic cytosol. The gene product of Cct6b has only been detected in testis, whereas the other Cctz gene, Cctz-1, is expressed in all tissues investigated.

Synonyms: TRiC
Functions: protein stabilization; protein folding; ATP binding; cytoplasm
Purification: cosedimentation; chromatography technologies
Reference: PMID 12456645

Subunits (8):
- CCT8 (chaperonin containing TCP1 subunit 8): T-complex protein 1 subunit theta
- TCP1 (t-complex 1): T-complex protein 1 subunit alpha
- CCT6A (chaperonin containing TCP1 subunit 6A): T-complex protein 1 subunit zeta
- CCT7 (chaperonin containing TCP1 subunit 7): T-complex protein 1 subunit eta
- CCT4 (chaperonin containing TCP1 subunit 4): T-complex protein 1 subunit delta
- CCT2 (chaperonin containing TCP1 subunit 2): T-complex protein 1 subunit beta
- CCT5 (chaperonin containing TCP1 subunit 5): Chaperonin containing TCP1, subunit 5
- CCT3 (chaperonin containing TCP1 subunit 3): T-complex protein 1 subunit gamma
